Possible Homo sapiens genes, matched automatically to the figure's text: ARHGAP11B

Caption: Assimilation of carbohydrates in H. boliviensis by (A) The starch and sucrose metabolism. Numbers and abbreviations for each metabolic step refer to the number of alleles and the cluster that the alleles formed with: P, Proteobacteria; B, bacteria; T, thermophilic archaea; HA, halophilic archaea; A, archaea (non halophilic and non thermophilic) and combinations of these groups of organisms; NC denotes that no cluster was formed between proteins of H. boliviensis and proteins belonging to the microorganisms used as reference. EC numbers for the enzymes in the metabolisms are pointed out as classified in the KEGG pathway database, and are listed in Additional file : Table S3 [].
Paper: Evolutionary patterns of carbohydrate transport and metabolism in Halomonas boliviensis as derived from its genome sequence: influences on polyester production. Daniel Guzmán, et al. Aquat Biosyst. 2012;8:9-9. PMC3384467, Figure 5
Pathway figure: Assimilation of carbohydrates in H
